Type: small molecule
Organism: Homo sapiens

Targets:
1. [this small molecule] up-regulates the activity of Glutaminolysis (phenotype) (indirect). PMID 22749528
2. [this small molecule] up-regulates the activity of mTORC1 (complex) (indirect). PMID 22749528, PMID 27126896
3. [this small molecule] up-regulates the quantity of 2-ammonio-2-deoxy-D-glucopyranose 6-phosphate(1-) (small molecule) as its precursor. PMID 21310273
4. [this small molecule] up-regulates the quantity of AMP (small molecule) as its precursor. PMID 29084849
5. [this small molecule] up-regulates the quantity of L-asparagine zwitterion (small molecule) as its precursor. PMID 29084849
6. [this small molecule] up-regulates the quantity of L-glutamate(1-) (small molecule) as its precursor. PMID 28552578, PMID 22049910, PMID 6698284, PMID 8106516, PMID 21310273, PMID 29084849
7. [this small molecule] up-regulates the quantity of carbamoyl phosphate(2-) (small molecule) as its precursor. PMID 28552578, PMID 15096496
8. [this small molecule] up-regulates the quantity of glutamic acid (small molecule) as its precursor. PMID 33179964
9. [this small molecule] up-regulates the quantity of guanosine 5'-monophosphate (small molecule) as its precursor. PMID 6698284

Regulator: L-glutamine zwitterion
Identifier: CHEBI:58359